GDP-alpha-D-mannose biosynthesis in Spinacia oleracea (Spinach)

Class: Nucleotide-sugar biosynthesis

Sub-pathway: alpha-D-mannose 1-phosphate from D-fructose 6-phosphate
Step 2 of 2: Phosphomannomutase, gene PMM, UniProt A0A0K9RL25, EC 5.4.2.8
  alpha-D-mannose 1-phosphate = D-mannose 6-phosphate [RHEA:11140] PMID:9003801
  Cofactors: Mg(2+)
  Location: Cytoplasm
  Evidence for the pathway: curator inference
